Pathway figure: Structural Characterisation of FabG from Yersinia pestis, a Key Component of Bacterial Fatty Acid Synthesis
Paper: Structural Characterisation of FabG from Yersinia pestis, a Key Component of Bacterial Fatty Acid Synthesis. Jeffrey D. Nanson, et al. PLoS One. 2015;10(11):e0141543. PMC4635001, F1
Text mining of the figure suggests these Homo sapiens genes: FASN, FES, FH, FEB1, FAS, ARG1, FBL

Caption: In contrast to the mammalian fatty acid synthesis pathway in which reactions are catalysed by a single protein (FAS or FASN), each acyltransferase, condensation, reduction, and dehydration reaction of the fatty acid synthesis pathway of Yersinia pestis is catalysed by a discrete enzyme (highlighted green). FabG (highlighted blue with red lettering) is a highly conserved and ubiquitously expressed enzyme, which performs the first of two reduction reactions within the pathway. Homologues from other organisms are not highlighted. Image adapted from the KEGG PATHWAY database [, ].
